SYT7: pathway-derived functional interactions
Reactome functional interaction network. Organism: Homo sapiens.

- SYT7 is functionally linked, without direction, to [same complex, shared input] NRXN1, NRXN2, NRXN3.